OR1G1 (olfactory receptor, family 1, subfamily G, member 1)
Signalling relations curated in SPIKE. Organism: Homo sapiens.

Member of: Olfactory receptors-F1 (family)